SynGO synapse annotation of Tmub1
Organism: Rattus norvegicus
Type: Gene Ontology causal activity model
Rationale: Figure 2, 7: A large portion of Tmub1/HOPS colocalizes with GluR2 at recycling endosomes. Figure 5: Recycling of internalized GluR2 to cell surface is delayed in Tmub1/HOPS-RNAi neurons. Figure 6: Recycling of internalized GluR2 to cell surface is enhanced in neurons overexpressing Tmub1/HOPS.. Experimental description: Results, Figure 2 legend: "(A) Double immunostaining of Tmub1/HOPS along with the dendritic marker MAP2 using cultured rat hippocampal neurons." antibody: "For the production of the rabbit polyclonal antibody for Tmub1/HOPS, a fusion protein containing 29-191 aa of Tmub1/HOPS attached to a GST tag at the N terminus was purified on a GST column and used as an antigen. The antibody was purified by affinity chromatography using a HiTrap NHS-activated column (GE Healthcare, Uppsala, Sweden) coupled with maltose-binding protein-Tmub1/HOPS fusion proteins. "

Annotated activities:
1. activity of Tmub1 [cell-based assay, confocal microscopy, immunodetection assay: PMID 18665261]
   part of: postsynaptic neurotransmitter receptor internalization [PMID 18665261]

Gene products: Tmub1